Pathway figure: RNA-sequencing analysis revealed the role of trimethylamine-N-oxide (TMAO)-mediated signaling in vascular dementia
Paper: Exploratory Transcriptomic Profiling Reveals the Role of Gut Microbiota in Vascular Dementia. Navdeep Kaur, et al. Int J Mol Sci. 2023 May;24(9). PMC10178712, F5
Automatic matches of the figure's words to Homo sapiens gene names (unchecked): WNT9B, ATP2A1, CYBB, LCN2, S100A8, MMP3, CCL2, CCL4, SPP1

Caption: RNA-sequencing analysis revealed the role of trimethylamine-N-oxide (TMAO)-mediated signaling in vascular dementia. Elevated TMAO levels following choline diet result in altered mRNA expression profile in the ischemic cortex of the left brain hemisphere. The predicted signaling pathways shown in the scattered plot include pathways of neurodegeneration-multiple diseases, IL-17 signaling, chemokine signaling, and PI3-Akt signaling. The expression changes of the signaling molecules (italics) in these processes ultimately lead to the development of vascular dementia.
